EXOSC2 (exosome component 2)
Signalling relations curated in SPIKE. Organism: Homo sapiens.

Interacts with: RNF8 (Y2H) [PMID 15231747, 17145710]; ZNF408 (Y2H) [PMID 17145710]; EXOSC4 (Y2H) [PMID 12419256, 17145710]; EXOSC7 (Y2H) [PMID 12419256, 17145710]